One subsystem of OptFlux repository model iVS941, a genome-scale metabolic model of Methanosarcina acetivorans C2A: 2 reactions and 3 genes.
The model file names no subsystems; reactions are grouped by the subsystem or pathway that their identifiers have in BiGG, VMH, KEGG or MetaCyc, so a group may be only a fragment of its pathway.

reaction | equation | compartment | EC | gene rule | PMID
dCMP deaminase | dCMP + H + H2O <-> dUMP + Ammonium | cytosol | 3.5.4.12 | MA_RS00715 [MA0136] or MA_RS00720 [MA0137] | -
nucleoside triphosphatase UTP | H2O + UTP -> H + Phosphate + UDP | cytosol | 3.1.3.2, 3.6.1.15, 3.6.1.39 | MA_RS19310 [MA3706] | -

Genes: MA_RS00715, MA_RS00720, MA_RS19310

Subsystem: Pyrimidine metabolism